Gli1-Kif7 complex
Mus musculus, CORUM

Functions: smoothened signaling pathway
Cell line: NIH 3T3 cells
Purification: coimmunoprecipitation
Reference: PMID 19592253

Subunits (2):
- Gli1 (GLI-Kruppel family member GLI1): Zinc finger protein GLI1
- Kif7 (kinesin family member 7): Kinesin-like protein KIF7
